# HSD17B6, hydroxysteroid (17-beta) dehydrogenase 6 homolog (mouse) (Macaca mulatta)

Lipid-related gene in the LIPID MAPS Proteome Database (LMP014236). Gene ID 713549. UniProt F7A368.

Alternate names: 17-beta-hydroxysteroid dehydrogenase type 6;
Map Location: chromosome:11
Similarity: Belongs to the short-chain dehydrogenases/reductases (SDR) family.
KEGG pathways: Metabolic pathways; Retinol metabolism; Steroid hormone biosynthesis
GO function: oxidoreductase activity (IEA)
Domains: Glucose/ribitol dehydrogenase; NAD(P)-binding domain; Short-chain dehydrogenase/reductase SDR; Short-chain dehydrogenase/reductase, conserved site